EC 2.7.8.47: teichoic acid ribitol-phosphate polymerase (BRENDA)
MetaCyc pathways: poly(ribitol phosphate) wall teichoic acid biosynthesis I (B. subtilis)

Brown, S.; Meredith, T.; Swoboda, J.; Walker, S. Staphylococcus aureus and Bacillus subtilis W23 make polyribitol wall teichoic acids using different enzymatic pathways (2010), Chem. Biol., 17, 1101-1110.
Organisms: Bacillus subtilis, Bacillus subtilis W23
Protein: tarL (Q8RKJ2) [Bacillus subtilis, Bacillus subtilis W23]
Natural substrates and products: n CDP-ribitol + 4-O-[1-D-ribitylphospho-(2R)-1-glycerophospho]-N-acetyl-beta-D-mannosaminyl-(1->4)-N-acetyl-alpha-D-glucosaminyl-diphospho-ditrans,octacis-undecaprenol -> n CMP + 4-O-[(1-D-ribitylphospho)n-(1-D-ribitylphospho)-(2R)-1-glycerophospho]-N-acetyl-beta-D-mannosaminyl-(1->4)-N-acetyl-alpha-D-glucosaminyl-diphospho-ditrans,octacis-undecaprenol [Bacillus subtilis, Bacillus subtilis W23]
Function: physiological function (polymerase TarL catalyzes chain extension of wall teichoic acid intermediates primed by TarF. TarL is unable to use glycerol-phosphate primed intermediates to create the polymer, but TarLBs reacts with the ribitol-phosphate-primed substrate and adds multiple polyribitolphosphate subunits) [Bacillus subtilis]

Meredith, T.C.; Swoboda, J.G.; Walker, S. Late-stage polyribitol phosphate wall teichoic acid biosynthesis in Staphylococcus aureus (2008), J. Bacteriol., 190, 3046-3056.
Organisms: Staphylococcus aureus, Staphylococcus aureus NCTC 8325
Protein: tarK (Q2G1C2) [Staphylococcus aureus, Staphylococcus aureus NCTC 8325]
Substrates and products: TarK is a bifunctional enzyme that catalyzes both ribitol phosphate priming and polymerization, reactions of EC 2.7.18.46 and 2.7.8.47. TarK directs the synthesis of a polyribitol-containing teichoic acid K-WTA [Staphylococcus aureus, Staphylococcus aureus NCTC 8325]; n CDP-ribitol + 4-O-[1-D-ribitylphospho-(2R)-1-glycerophospho]-N-acetyl-beta-D-mannosaminyl-(1->4)-N-acetyl-alpha-D-glucosaminyl-diphospho-ditrans,octacis-undecaprenol -> n CMP + 4-O-[(1-D-ribitylphospho)n-(1-D-ribitylphospho)-(2R)-1-glycerophospho]-N-acetyl-beta-D-mannosaminyl-(1->4)-N-acetyl-alpha-D-glucosaminyl-diphospho-ditrans,octacis-undecaprenol [Staphylococcus aureus, Staphylococcus aureus NCTC 8325]
Function: physiological function (TarK is a bifunctional enzyme that catalyzes both ribitol phosphate priming and polymerization, reactions of EC 2.7.18.46 and 2.7.8.47. TarK can replace polymerase TarL provided that it is sufficiently expressed. TarK directs the synthesis of a polyribitol-containing teichoic acid K-WTA. The biosynthesis of K-WTA is repressed by the accessory gene regulator (agr) system) [Staphylococcus aureus]
Names used: tarK [Staphylococcus aureus]

Pereira, M.P.; DElia, M.A.; Troczynska, J.; Brown, E.D. Duplication of teichoic acid biosynthetic genes in Staphylococcus aureus leads to functionally redundant poly(ribitol phosphate) polymerases (2008), J. Bacteriol., 190, 5642-5649.
Organisms: Staphylococcus aureus, Staphylococcus aureus NCTC 8325
Protein: tarL (Q2G1B8) [Staphylococcus aureus, Staphylococcus aureus NCTC 8325]
Function: physiological function (deletion mutants of primase tarK and polymerase tarL, respectively, are viable, each gene is individually dispensable. Mutants of tarK and tarL are not compromised in growth or cell wall teichoic acid levels. A tarK and tarL double deletion cannot be created in a wild-type background) [Staphylococcus aureus]
Names used: SACO_L0242 [Staphylococcus aureus]; tarL [Staphylococcus aureus]